peptide-O-fucosyltransferase
Rhea reaction RHEA:70539

Enzyme classification: EC 2.4.1.221, peptide-O-fucosyltransferase
Equation: L-threonyl-[EGF-like domain protein] + GDP-beta-L-fucose = 3-O-(alpha-L-fucosyl)-L-threonyl-[EGF-like domain protein] + GDP + H(+)
Left side:
- L-threonyl-[EGF-like domain protein]: GENERIC:17925; reactive part L-threonine residue (CHEBI:30013)
- GDP-beta-L-fucose [GDP-β-L-fucose(2−)]: CHEBI:57273; formula C16H23N5O15P2, charge -2; SMILES C[C@@H]1O[C@H](OP(=O)([O-])OP(=O)([O-])OC[C@H]2O[C@@H](n3cnc4c(=O)[nH]c(N)nc43)[C@H](O)[C@@H]2O)[C@@H](O)[C@H](O)[C@@H]1O
Right side:
- 3-O-(alpha-L-fucosyl)-L-threonyl-[EGF-like domain protein]: GENERIC:17923; reactive part 3-O-(alpha-L-fucosyl)-L-threonyl residue (CHEBI:189631)
- GDP [GDP(3−)]: CHEBI:58189; formula C10H12N5O11P2, charge -3; SMILES Nc1nc2c(ncn2[C@@H]2O[C@H](COP(=O)([O-])OP(=O)([O-])[O-])[C@@H](O)[C@H]2O)c(=O)[nH]1
- H(+) [hydron]: CHEBI:15378; formula H, charge 1; SMILES [H+]
Reaction SMILES (left to right): *N[C@H](C(*)=O)[C@@H](C)O.C[C@@H]1O[C@H](OP(=O)([O-])OP(=O)([O-])OC[C@H]2O[C@@H](N3/C=N\C4=C3N=C(N)NC4=O)[C@H](O)[C@@H]2O)[C@@H](O)[C@H](O)[C@@H]1O>>*N[C@H](C(*)=O)[C@@H](C)O[C@@H]1O[C@@H](C)[C@@H](O)[C@@H](O)[C@@H]1O.NC1=NC2=C(N=CN2[C@@H]2O[C@H](COP(=O)([O-])OP(=O)([O-])[O-])[C@@H](O)[C@H]2O)C(=O)N1.[H+]
Status: approved, chemically balanced.
Specific form of: L-threonyl-[protein] + GDP-beta-L-fucose = 3-O-(alpha-L-fucosyl)-L-threonyl-[protein] + GDP + H(+) (RHEA:70491)

Literature: PMID:9525914, PMID:11524432
